Organism: Homo sapiens
Source: HPA secretome, mainclass

Members (916):
A4GNT, AANAT, ABHD10, ABHD18, ACACB, ACHE, ACP2, ACP5, ACP6, ACRBP, ACRV1, ACVR1C, ACVRL1, ACYP2, ADAM10, ADAM17, ADAM18, ADAM22, ADAM23, ADAM7, ADAM8, ADGRA3, ADPGK, ADPRS, AFG1L, AGA, AGK, AGPS, AGR2, AGR3, AK4, ALAS2, ALCAM, ALDH9A1, ALG1, ALKBH1, ALPG, ALPI, ALPL, ALPP, AMPD1, ANGEL1, ANK1, ANO7, ANTXR1, ANTXR2, AOC2, APOL3, APOOL, ARHGAP6
ARMC5, ARSA, ARSB, ARSG, ART3, ASAH1, ASAH2, ASCL1, ASGR1, ATAD5, ATAT1, ATG2A, ATG5, ATMIN, ATP5PB, ATPAF1, AUH, B2M, B3GALNT2, B3GALT5, B3GAT3, B3GLCT, B3GNT3, B3GNT6, B3GNT7, B3GNT8, B3GNT9, B4GALNT1, B4GALNT3, B4GALNT4, B4GALT1, B4GALT4, B4GALT5, B4GALT6, B4GAT1, B9D1, BACE2, BAG6, BCKDHB, BMAL1, BOC, BOLA1, BPIFB2, BPIFB3, BPIFB6, BRINP1, BST1, C19orf47, C1QBP, C1orf198
C2CD2, CA9, CABLES1, CABP1, CACNA2D1, CADM3, CALHM4, CALR, CALR3, CALU, CAPG, CARM1, CARNS1, CASP4, CASQ1, CASQ2, CCDC85A, CCDC88B, CCNL1, CCNL2, CD160, CD163L1, CD164, CD1E, CD200R1, CD209, CD300A, CD48, CD59, CD63, CD80, CD8A, CD8B, CDC23, CDC40, CDCP1, CDH13, CDH18, CDHR1, CDHR4, CDHR5, CEACAM1, CEACAM5, CEACAM7, CEACAM8, CEP57, CEP89, CERCAM, CERS1, CES1
CES3, CFAP65, CHGA, CHGB, CHIA, CHID1, CHL1, CHPF, CHPF2, CHST1, CHST10, CHST11, CHST13, CHST4, CHST5, CHST6, CHST7, CHST8, CHST9, CHSY3, CIAO2A, CKMT1A, CLCA2, CLCA4, CLEC2B, CLEC4M, CLN5, CLPX, CMPK1, CNOT9, CNPY2, CNPY3, CNPY4, CNTN1, CNTN3, CNTN4, CNTN5, CNTNAP3, COASY, COG3, COLGALT1, COLGALT2, COPS6, CORIN, CPE, CPO, CPVL, CR1L, CRB1, CRB2
CRELD1, CRHR1, CRIM1, CRLF2, CRY2, CSAD, CSF1R, CSF3R, CSGALNACT1, CTBS, CTLA4, CTSA, CTSC, CTSE, CTSF, CTSG, CTSH, CTSK, CTSL, CTSO, CTSS, CTSV, CTSZ, CUBN, CXADR, CYP17A1, CYP21A2, CYP26B1, CYP2A13, CYP2A6, CYP2A7, CYP2B6, CYP2C18, CYP2C19, CYP2C8, CYP2C9, CYP2E1, CYP2F1, CYP2J2, CYP2R1, CYP2W1, CYP46A1, CYP4F11, CYP4F2, D2HGDH, DAG1, DAO, DBH, DDIAS, DDR1
DDX17, DDX20, DEAF1, DEFA1B, DEFA3, DEPP1, DHRS11, DHRS9, DHX29, DHX8, DLG4, DMRTA2, DNAJB11, DNAJB9, DNAJC3, DNASE1L1, DNASE2, DNASE2B, DPEP1, DPEP3, DPP7, DSCAM, DSE, EBAG9, EDA, EDEM2, EDEM3, EFNA2, EHF, EHMT2, EMCN, ENDOG, ENOX1, ENOX2, ENPP2, ENPP5, ENPP6, ENPP7, EOGT, EPDR1, EPHA10, EPHA3, EPHA7, EPHA8, EPHB2, EPHX3, EPOR, EPS15, EQTN, ERLEC1
ERLIN1, ERLIN2, ERN2, ERO1A, ERO1B, ERP27, ERP29, ERP44, ESRP1, EXOG, EXTL1, EXTL2, FABP5, FABP6, FAM24B, FAM78A, FAT1, FCAR, FCGR1BP, FCRLA, FCRLB, FGFR3, FGFR4, FHOD3, FIBIN, FICD, FJX1, FKBP10, FKBP14, FKBP2, FKBP7, FKBP9, FKRP, FLRT1, FLRT2, FLRT3, FLT3LG, FNDC4, FNDC5, FOXRED2, FPGS, FRAS1, FSHR, FUCA1, FURIN, FUT10, FUT11, FXYD3, GABBR1, GABRA2
GAL3ST1, GAL3ST2, GAL3ST3, GALC, GALNS, GALNT1, GALNT10, GALNT12, GALNT15, GALNT2, GALNT6, GALNT8, GALNTL6, GANAB, GARS1, GATD3, GBA1, GBGT1, GBP1, GCSH, GFER, GFRA2, GFRA4, GGA2, GGH, GGT1, GGT5, GHDC, GHRHR, GLA, GLB1, GLCE, GLIPR1, GLIS3, GLS, GLT6D1, GLUD1, GM2A, GML, GNAS, GNPTG, GNS, GOLM1, GORAB, GOT2, GP2, GP6, GPC1, GPC2, GPC3
GPC4, GPC5, GPC6, GPD2, GPIHBP1, GPNMB, GPR162, GPX4, GRHL3, GRIA3, GRIA4, GRIK2, GRM3, GRM5, GSDMD, GSG1, GUSB, GXYLT1, GYPB, H6PD, HARS2, HCCS, HDHD5, HEG1, HEXA, HEXB, HILPDA, HINT2, HLA-C, HMGB1, HMGB2, HMGCL, HNRNPA2B1, HRC, HS2ST1, HS3ST1, HS6ST1, HS6ST3, HSD17B11, HSD17B13, HSP90AB1, HSP90B1, HSPA13, HSPA5, HSPB6, HYOU1, ICAM4, ICOS, ID1, IDE
IDS, IDUA, IFI27L2, IFI30, IFNLR1, IGFLR1, IGSF1, IGSF21, IGSF9, IL12RB1, IL12RB2, IL13RA1, IL17RB, IL17RC, IL17RE, IL18R1, IL5RA, IL6R, IL7R, IL9R, ILDR1, INPP5A, INTS3, IPO9, IRAK3, ITFG1, ITGA4, ITGA9, ITGAL, ITGB3, ITM2B, JMJD8, KANSL2, KARS1, KCNA6, KCNIP3, KDM1A, KDM3B, KDM6A, KDR, KIFC2, KIR2DL4, KIRREL2, KIRREL3, KITLG, KLHL11, KNDC1, KRBA2, KREMEN2, KRT10
LACTB, LARGE2, LAT, LAT2, LCORL, LFNG, LGALS7B, LGMN, LIFR, LIME1, LIPA, LLCFC1, LNPEP, LNX1, LRFN5, LRP1, LRPAP1, LRRC32, LVRN, LY6E, LY6G6D, LY6H, LYPD1, LYPD2, LYPD4, LYPD6B, MAFIP, MAGT1, MALSU1, MAN2B1, MANBA, MANEAL, MAP3K9, MATR3, MAU2, MAZ, MCCC1, MCCD1, MCEE, MCF2L, MCFD2, MDFIC, MDGA1, MEGF10, MELTF, MESD, MEST, METTL17, MEX3C, MFAP3
MFAP3L, MFNG, MGA, MGAT3, MGAT4B, MIA2, MIA3, MICOS13, MIER1, MINPP1, MLXIPL, MMEL1, MMP27, MPIG6B, MPO, MR1, MRPL2, MRPL21, MRPL24, MRPL27, MRPL32, MRPL35, MRPL55, MRPS14, MRPS22, MSH3, MSLN, MSRA, MSRB2, MSRB3, MT1G, MTHFD2, MTMR14, MTTP, MTX2, MUC15, MUC17, MUC3A, MYG1, MYL1, MYRFL, NAA38, NAAA, NAGA, NAGLU, NAGS, NCAM1, NDFIP1, NDUFA10, NDUFB5
NDUFS8, NECAB3, NETO1, NFE2L1, NFE2L3, NGEF, NGLY1, NGRN, NLGN3, NLGN4Y, NLRP3, NLRP5, NME1, NME3, NOA1, NPFFR2, NPIPB15, NPIPB7, NPTXR, NRCAM, NRXN1, NT5C3A, NT5E, NTM, NTNG1, NTNG2, NUBPL, NUDT9, NUP155, NXPE1, NYX, OAS1, OCLN, ODAM, OLR1, OMG, OPCML, OS9, OSCAR, OSMR, OTOGL, OVGP1, OXCT1, OXNAD1, P3H1, P3H2, P3H3, P3H4, P4HA1, P4HA2
P4HA3, PARP15, PAX2, PAX4, PCCB, PCDH15, PCDHA6, PCDHGA11, PCYOX1, PDCD6IP, PDE11A, PDF, PDGFRA, PDHA1, PDIA2, PDIA3, PDIA4, PDIA5, PDIA6, PDILT, PDZD11, PDZD2, PDZD8, PET117, PGAM5, PHB1, PHLPP1, PIANP, PIGBOS1, PIGK, PIGL, PIGR, PIGT, PIK3AP1, PILRB, PLA2G15, PLA2G2F, PLAUR, PLBD1, PLBD2, PLOD1, PLOD2, PLXDC1, PLXNA4, PLXNB1, PMEL, PMEPA1, PNPLA4, POFUT1, POFUT2
POGLUT1, POGLUT2, POGLUT3, POLL, POMGNT2, PPIC, PPT1, PPT2, PRAC2, PRCD, PRCP, PRDM12, PRDX4, PRF1, PRG2, PRKCSH, PRKD1, PRLR, PRNP, PRRT3, PRRT4, PRSS21, PRSS55, PRXL2A, PSAP, PTGS1, PTGS2, PTPRCAP, PTPRD, PTPRF, PTPRJ, PTPRO, PXDNL, PXYLP1, QPRT, QSOX2, RAB26, RAB36, RAB9B, RAET1E, RAPGEF5, RARRES1, RASA2, RCN1, RCN2, RCN3, RCOR1, RDH11, RDH12, RDH13
RDH5, REPS2, RGCC, RGL4, RIC3, RIPPLY1, RNASEH1, RNF150, RNF220, ROR1, RPLP2, RSF1, RTF1, RTN4RL1, RTN4RL2, SAP30, SARM1, SCARF1, SCGN, SCN1B, SDCBP, SDF2, SDF2L1, SDF4, SDHAF4, SDHB, SDHD, SECISBP2, SEL1L, SELENOM, SELENON, SELENOO, SEMA4G, SEMA6C, SEMA6D, SERPINB2, SERPINB5, SERPINH1, SGCA, SGSH, SHH, SIAE, SIGLEC1, SIGLEC10, SIGLEC6, SIGLEC7, SIL1, SLC25A14, SLC25A25, SLC8A1
SMIM7, SNCA, SNORC, SNTB1, SNTB2, SPATA6, SPESP1, SPRN, SRGN, SRL, ST3GAL1, ST3GAL2, ST3GAL3, ST3GAL4, ST6GALNAC2, ST6GALNAC5, ST6GALNAC6, ST8SIA2, ST8SIA4, ST8SIA6, STARD7, STMP1, STOML2, STOX1, STX1A, SUCLG1, SUDS3, SULF1, SULF2, SUMF1, SUMF2, SUSD1, SUSD4, SVEP1, SWSAP1, SYAP1, SYCN, TAFA2, TAGLN2, TBX10, TCTN1, TCTN3, TDP2, TEDC1, TFAM, TGFBR1, THSD1, TIE1, TINF2, TLR3
TLR4, TMED4, TMEM108, TMEM196, TMEM25, TMEM44, TMEM52, TMEM87A, TMEM95, TMPRSS11D, TMPRSS11E, TMPRSS2, TMX2, TMX3, TNFRSF11A, TOGARAM1, TOR1A, TOR1B, TOR3A, TPO, TPP1, TPSD1, TPST1, TPST2, TRABD2A, TRABD2B, TREH, TREM1, TREM2, TRIM24, TRIM28, TSHR, TTC19, TTLL11, TUB, TULP1, TXN, TXNDC12, TXNDC5, UBXN8, UGGT2, UGT1A10, UGT2B28, UGT2B4, ULBP3, USH2A, USP11, USP3, UTY, UXS1
VKORC1, VNN1, VPREB1, VPREB3, WDR81, WSCD1, WSCD2, XDH, XPNPEP2, YBX1, ZNF34, ZNF449, ZNF488, ZNF511, ZNF570, ZPLD1

Category: Intracellular or membrane-bound